Econazole nitrate (JAN/USP)
KEGG drug D00881
Also called: Ecoza (TN); Spectazole (TN)

Properties
- Formula: C18H15Cl3N2O. HNO3
- Exact mass: 443.0206
- Mol weight: 444.6963

Efficacy
- Antifungal, Ergosterol biosynthesis inhibitor

Diseases
- Tinea pedis

Targets
- sterol 14alpha-demethylase

Pathways of the targets
- Steroid biosynthesis (ko00100)

Interactions
- Drug interaction

Class
- Antifungal
- DG01883  Imidazole antifungal

Classification
- Anatomical Therapeutic Chemical (ATC) classification > D DERMATOLOGICALS > D01 ANTIFUNGALS FOR DERMATOLOGICAL USE > D01A ANTIFUNGALS FOR TOPICAL USE > D01AC Imidazole and triazole derivatives > D01AC03 Econazole
- Anatomical Therapeutic Chemical (ATC) classification > G GENITO URINARY SYSTEM AND SEX HORMONES > G01 GYNECOLOGICAL ANTIINFECTIVES AND ANTISEPTICS > G01A ANTIINFECTIVES AND ANTISEPTICS, EXCL. COMBINATIONS WITH CORTICOSTEROIDS > G01AF Imidazole derivatives > G01AF05 Econazole
- USP drug classification > Dermatological Agents > Topical Anti-infectives > Antifungals, dermatological > Econazole
- Classification of Japanese OTC drugs > Agents for integumentary system > 58 Ringworm drugs
- Risk category of Japanese OTC drugs > Second-class OTC drugs > Inorganic and organic chemicals > Econazole
- Drug groups > Antifungal > DG01883  Imidazole antifungal > DG00363  Econazole
- Drug classes > Antifungal > DG01883  Imidazole antifungal
- Antimicrobials > Antifungals > Ergosterol biosynthesis inhibitor > Imidazole
- Rx-to-OTC switch list in Japan [br08314.html]

Comment
- Imidazole derivative
- Same as: C08069
- ATC code: D01AC03 G01AF05
- Chemical structure group: DG00363
- Product (DG00363): D00881<US>

Cross-references
- CAS: 24169-02-6
- PubChem: 7847945
- ChEBI: 4755
- LigandBox: D00881
- NIKKAJI: J244.551D
